Caption: Abbreviations: AKT, also known as protein kinase B, PKB; FOXO, Forkhead Box O; MMP, Matrix metalloproteinase; mTORC, mammalian Target of Rapamycin Complex; NOX, NADPH Oxidase; PDK1: Phosphoinositide-Dependent Kinase-1; PIP2, Phosphatidylinositol 4,5-bisphosphate; PIP3, Phosphatidylinositol-3,4,5-trisphosphate; PTEN, Phosphatase and tensin homolog; ROS, Reactive Oxygen Species; VEGF, Vascular Endothelial Growth Factor.
Paper: Reduction–oxidation pathways involved in cancer development: a systematic review of literature reviews. Xīn Gào, et al. Oncotarget. 2017 Aug 1;8(31):51888-51906. PMC5584299, Figure 4
Pathway figure: Reduction–oxidation pathways involved in cancer development: a systematic review of literature reviews
